Increase, Bone Remodeling leads to Occurrence, Bone Loss
Key event relationship 2845, AOP-Wiki
Upstream event: Increase, Bone Remodeling
Downstream event: Occurrence, Bone Loss

Taxa (evidence): rhesus monkeys (moderate), human (low), mouse (high), rat (high)
Life stages: Adult (high), Juvenile (high)
Sex: Male (high), Female (high)

Part of:
- Deposition of energy leading to occurrence of bone loss (AOP 482)

Description:
An imbalance in bone remodeling towards increased resorption of the organic and inorganic components of the bone matrix can lead to an increase in bone loss. Bone remodeling can facilitate bone loss through either stimulating the natural process of resorbing bone matrix back into the blood to facilitate vital processes, or by decreasing the deposition of replacement bone matrix, both of which result in increased bone loss. Changes to bone structure and the subsequent loss of bone results in changes to the portion of bone surface that is actively being mineralized (mineralizing surface, MS/BS). This can lead to measurable changes in the rate at which osteoid seams are mineralized (mineral apposition rate, MAR), and the amount of new bone formed per unit time in relation to the mineralizing surface (bone formation rate, BFR) (Dempster et al., 2013). The structural model index (SMI) of bone tissue, which measures the proportion of rods and plates in trabecular bone, is an important indicator of bone restructuring, with increased rod-like geometry being associated with reduced bone strength (Shahnazari et al., 2012). The resulting bone loss from dysregulated bone remodeling is characterized by deteriorated bone matrix, which is evident in measures of bone structure, including trabecular microarchitecture, cortical microarchitecture, and other measures of static bone histomorphometry, as well as measures of bone strength.

Evidence collection:
The strategy for collating the evidence on radiation stressors to support the relationship is described in Kozbenko et al 2022. Briefly, a scoping review methodology was used to prioritize studies based on a population, exposure, outcome, endpoint statement.

Weight of evidence:
Overall weight of evidence: Moderate

Biological plausibility:
The biological plausibility supporting the link between bone remodeling and bone loss is highly supported and described well in review papers on the subject (Bikle and Halloran, 1999; Donaubauer et al., 2020; Morey-Holton and Arnaud, 1991; Smith, 2020; Tian et al., 2017). Bone loss is the result of inducing a decrease in bone formation and/or an increase in bone resorption by bone remodeling cells (Willey et al., 2011; Zhang et al., 2008). Osteoblasts generate new bone by secreting collagen and proteoglycans to form the unmineralized, organic bone matrix, and hydroxyapatite crystals to form the mineralized, inorganic component of the matrix (Donaubauer et al., 2020). The organic matrix, or osteoid, contribute strength and stability to bone, while hydroxyapatite crystals provide stiffness (Morey-Holton and Arnaud, 1991). Osteoclasts degrade bone matrix by attaching to the bone surface, forming a sealed resorption pit, and secreting hydrochloric acid to dissolve the hydroxyapatite crystals, as well as proteases such as Cathepsin K (CTSK) and matrix metalloproteinases (MMP9 and MMP14), to degrade the matrix proteins (Smith, 2020; Stavnichuk et al., 2020). Increased demineralization and resorption of bone matrix results in bone mineral density decreasing as organic matrix derivatives and mineral components, such as calcium and phosphorus, are stripped from the bone surface and resorbed into the blood stream (Bikle and Halloran, 1999; Morey-Holton and Arnaud, 1991).

Empirical evidence:
The empirical data relevant to this KER provides strong support for the linkage between bone remodeling and bone loss. Most of the evidence supporting this relationship comes from studies examining the effect of microgravity and X-ray radiation on the skeletal system. Both stressors induce a dose- and time-dependent imbalance in bone remodeling towards increased resorption that results in bone loss (Chandra et al., 2017; Chandra et al., 2014; Hefferan et al., 2003; Hu et al., 2020; Hui et al., 2014; Iwaniec et al., 2005; Iwasaki et al., 2002; Lloyd et al., 2015; Matsumoto et al., 1998; Shahnazari et al., 2012; Wang et al., 2020; Wright et al., 2015; Wronski et al., 1987; Zerath et al., 2002; Zerath et al., 2000).
Incidence Concordance
There is moderate support in current literature for an incidence concordance relationship between bone remodeling and bone loss. Many studies demonstrate an average change to endpoints of bone remodeling that are greater than or equal to that of bone loss (Chandra et al., 2017; Chandra et al., 2014; Hefferan et al., 2003; Hu et al., 2020; Hui et al., 2014; Ishijima et al., 2001; Iwaniec et al., 2005; Lloyd et al., 2015; Willey et al., 2010; Wright et al., 2015; Wronski et al., 1987; Yotsumoto, Takeoka, and Yokoyama, 2010; Zerath et al., 2002; Zerath et al., 2000).
Dose Concordance
Current literature on bone deterioration provides moderate evidence that bone remodeling occurs at lower or the same doses as bone loss. Studies that examine imbalances in bone remodeling caused by space-related stressors, namely ionizing radiation and microgravity, have observed both stressors induce significant decreases in bone formation that are associated with subsequent increases in bone loss. Exposure to microgravity conditions through simulated means, such as hindlimb unloading and tail suspension, or through authentic means, such as spaceflight, resulted in significant decreases in MS, MAR, and BFR, associated with diminished bone volume fraction (BV/TV) and bone mineral density (BMD). Studies that examined the effects of 1-4 weeks of microgravity exposure on mice observed significant decreases in bone remodeling parameters compared to control or baseline levels, from 33-75% for BFR, 33-90% for MAR, and 29% for MS/BS, as well as increases of 0-6% to SMI. These decreases in bone formation were accompanied by degradation to bone structure, as demonstrated by reduced BV/TV (26-82%) and volumetric BMD (vBMD) (12-28%) (Hu et al., 2020; Ishijima et al., 2001; Iwaniec et al., 2005; Lloyd et al., 2015; Shahnazari et al., 2012; Wang et al., 2020; Yotsumoto, Takeoka, and Yokoyama, 2010). Studies that examined microgravity-induced changes in rats after 1-4 weeks of exposure observed decreased MS/BS (70%), BFR (34-80%), MAR (20-50%), as well as increased SMI (9%). These decreases in bone formation were accompanied by bone loss, including 11-69% less BV/TV and 25-45% less BMD (Hefferan et al., 2003; Iwasaki et al., 2002; Matsumoto et al., 1998; Wronski et al., 1987; Zerath et al., 2000).
Studies that utilize ionizing radiation provide the best support for dose-dependence, as they show the variances in bone remodeling and bone loss when exposed to a range of radiation doses. Chandra et al. (2017; 2014) observed significant increases in SMI (~20% and 26%) following irradiation with 8 and 16 Gy of small animal radiation research platform (SARRP) X-rays, indicating a shift in trabecular geometry towards the weaker rod-like trabeculae. This change in the proportion of plates and rods in trabecular bone was associated with decreases to BMD (30% and 14.3%), BV/TV (31% and 17.7%), and trabecular number (Tb.N) (13% and 17.7%), as well as increases in trabecular separation (Tb.Sp) (19% and ~25%), indicating that rod-like trabeculae are more susceptible to bone loss (Chandra et al., 2017; Chandra et al., 2014).
Time Concordance
In the current literature there is limited evidence for a time-dependent relationship between bone remodeling and bone loss. Certain studies examined the effects of microgravity or ionizing radiation-induced bone remodeling on bone loss over a span of time (Hui et al., 2014; Shahnazari et al., 2012). Each study found that changes to their measurement of interest generally increased over time. When examining MAR Hui et al. (2014) observed a decrease by 15.7% per day when measured 12-29 days post-irradiation. They also found a significant decrease in BV/TV at day 30 after exposure to 16 Gy of ionizing radiation (Hui et al., 2014).
After hindlimb unloading, Shahnazari et al. (2012) found that their C57BL/6 and DBA/2 mice both displayed a linear, time-dependent decrease in BV/TV when measured at 1, 2, and 4 weeks, with C57BL/6 mice also exhibiting the same trend in total bone mineral density (BMD/TV). Both bone loss and remodeling showed the first significant decrease after 2 weeks of microgravity (Shahnazari et al., 2012). Bone remodeling and bone loss generally occur at similar time points, with bone remodeling being observed to substantially decrease as early as 1 week of exposure, as demonstrated by the reduction in calcium nodule formation (Hui et al., 2014; Shahnazari et al., 2012). Lima et al. (2017) observed a significant decrease of BFR in 1 Gy irradiated mice 3 days post irradiation. 21 days post irradiation, mice also showed a significant decrease in cancellous bone volume fraction along with a 21% decrease in trabecular bone volume.
Essentiality
Few studies were found that blocked bone remodeling following a stressor and observed the resulting effects on bone loss. Mice exposed to microgravity showed reduced bone formation through decreased MAR and BFR as well as bone loss through decreased BV/TV (Ishijima et al., 2001). Bone remodeling blocked by knockout of osteopontin, a protein that mediates bone remodeling following mechanical stress, resulted in restoration of bone formation and BV/TV (Ishijima et al., 2001). Similarly, inhibition of Calponin h1, a negative regulator of bone formation, restored the indices of bone formation and subsequently increased BMD following microgravity (Yotsumoto, Takeoka, and Yokoyama, 2010).

Uncertainties and inconsistencies:
- Following exposure to 16 Gy of radiation, mice experienced a significant increase in trabecular BV/TV on day 8 post-irradiation relative to the non-irradiated controls, contrary to the expected outcome of decreased BV/TV (Hui et al., 2014).
- Mice exposed to 4.4cGy of X-rays experienced significant decrease in the SMI and a significant increase in trabecular BV/TV compared to the non-irradiated controls, contrary to the expected outcomes of decreased BV/TV and increased SMI (Karim and Judex, 2014).

Known modulating factors:
Modulating factor | Details | Effects on the KER | References
Genetic | Sclerostin knockout | Sclerostin knockout mice blocked structural deterioration and improved bone quality after radiation. | Chandra et al., 2017
Drug | Parathyroid hormone1-34 | Treatment led to a full recovery of all static bone histomorphometric parameters after irradiation. | Chandra et al., 2014
Drug | ODSM | Treatment partially recovered MAR and BV/TV in tibia. | Wang et al., 2020
Drug | Antagomir-132 | Partially reversed MAR, BFR and BV/TV and completely reversed BMD. | Hu et al., 2020
Drug | Osteoprotegerin | Treatment reversed spaceflight-induced bone loss. | Lloyd et al., 2015
Genetic | Calponin h1 knockout | Calponin h1 knockout mice showed attenuated bone loss and no significant changes in bone remodeling markers under tail suspension. | Yotsumoto, Takeoka, and Yokoyama, 2010
Genetic | Osteopontin knockout | Osteopontin knockout mice showed no significant changes in bone loss and bone remodeling markers when exposed to a tail suspension model. | Ishijima et al., 2001
Age | Old age | Lower estrogen at old age is thought to contribute to the detrimental effects of radiotherapy on bone loss in elderly patients. | Pacheco and Stock, 2013

Quantitative understanding:
The following are a few examples of quantitative understanding of the relationship. All data represented is statistically significant unless otherwise indicated.

Response-response relationship:
Dose/Incidence Concordance
Reference | Experiment Description | Result
Chandra et al., 2017 | In vivo. The femoral metaphyseal osteoblasts and osteocytes of 8- to 10-week-old male mice were irradiated with 8 Gy of focal SARRP X-ray radiation at a rate of 1.65 Gy/min. Histomorphometric parameters including MS, BFR, and SMI for bone remodeling and vBMD, BV/TV, Tb.N, and trabecular separation (Tb.Sp) for bone loss were measured. | Irradiated mice experienced an 86% decrease in MS, a 100% decrease in BFR, and a 26% increase in SMI. The reduction in bone formation and increase in bone resorption was accompanied by a 30% decrease in vBMD, a 31% decrease in BV/TV, a 13% decrease in Tb.N, and a 19% increase in Tb.Sp.
Chandra et al., 2014 | In vivo. 3-month-old female rats were irradiated with 16 Gy of SARRP X-rays, fractionated into two 8 Gy doses at a rate of 1.65 Gy/min. Measurements in rat tibiae consisted of indicators of bone remodeling, including MS, BFR, and SMI, and indicators of bone loss, including BMD, BV/TV, Tb.N, and Tb.Sp. | Ionizing radiation exposure resulted in a ~100% decrease in both BFR and MAR, as well as a ~20% increase in SMI, at 28 days post-irradiation relative to non-irradiated controls. The reduction in bone formation was accompanied by a 14.3% decrease in BMD, a 17.7% decrease in BV/TV, a 17.7% decrease Tb.N, and a ~25% increase in Tb.Sp.
Hui et al., 2014 | In vivo. 20-week-old adult female mice were irradiated with a single dose of 16 Gy. Measurements in the distal femur included MAR, an indicator of bone remodeling, as well as BV/TV and cortical thickness (Ct.Th), indicators of bone loss. | X-ray irradiation resulted in the mice experiencing a 15.7%/day decrease in MAR from day 12-29 post-irradiation compared to non-irradiated controls. The reduction in bone formation was accompanied by a 0.5-fold decrease in trabecular BV/TV by day 30.
Wright et al., 2015 | In vivo. The hindlimbs of 20-week-old adult male mice were irradiated with 2 Gy of X-rays at a rate of 1.6 Gy/min, respectively. Measurements in the tibia and femur consisted of indicators of bone remodeling, including MS and BFR, and the indicator of bone loss, BV/TV. | By 1-week post-irradiation, there was a ~30% and ~52% decrease in BFR and MS, respectively. The decrease in bone formation was accompanied by a 14% and 22% decrease in BV/TV in the distal femur and proximal tibia, respectively, compared to baseline levels.
Willey et al., 2010 | In vivo. 20-week-old, adult, female, C57BL/6 mice were exposed to whole body irradiation with 2 Gy of 140 kVp X-rays at a rate of 1.36 Gy/min. Histological measurements were taken from the tibiae to examine the effects of bone remodeling on bone loss. These measurements included BFR, indicator of bone remodeling, and BV/TV, connectivity density (Conn.D), Tb. N, trabecular thickness (Tb. Th), Tb. Sp, vBMD, and Marrow volume (Ma.V), indicators of bone loss. | Following irradiation, the BFR decreased dramatically by 92% after 1 week of irradiation. However, it reached 50% below baseline levels after 3 weeks. This reduction in bone formation was accompanied by a 13% decrease in Tb. N after 1 week, a 15% increase in Tb. Sp after 1 week, and a 21% decrease in vBMD after 3 weeks. There was no significant change in Tb. Th. Additionally, 30% decrease in BV/TV and a 53% decrease in Conn.D in the proximal tibiae after 3 weeks. Ma.V was decreased by 5% at the end of week 3 (non-significant).
Wang et al., 2020 | In vivo. 6-month-old male C57BL/6J mice were subjected to 3 weeks of hindlimb unloading. Histological measurements were taken from the distal femurs of the mice to study the effects bone remodeling on bone loss. These measurements included MAR, an indicator of bone remodeling, and BV/TV, an indicator of bone loss. | Following hindlimb unloading, mice experienced a 67% decrease in MAR compared to 1G controls. The decrease in bone formation was accompanied by a 75% decrease in BV/TV.
Hu et al., 2020 | In vivo. 6-month-old adult male mice underwent hindlimb unloading for 3 weeks to simulate the effects of microgravity. Histological measurements were taken from the femurs of the mice to study the effects of bone remodeling on bone loss. These measurements consisted of indicators for bone remodeling, including MAR and BFR, and indicators for bone loss, including BMD and BV/TV. | Following hindlimb unloading, mice experienced a ~90% decrease in MAR and a ~75% decrease in BFR compared to baseline levels. The decrease in bone formation was accompanied by a ~28% decrease in BMD and a ~82% decrease in BV/TV.
Lloyd et al., 2015 | In vivo. 77-day-old female C57BL/6J mice were exposed to 12 days of spaceflight. Histological measurements were taken from the femur and proximal tibiae of the mice to study the effects of bone remodeling on bone loss. These measurements consisted of indicators of bone remodeling, including MS, MAR, BFR, and SMI, and indicators of bone loss, including BV/TV, cortical volume (Ct.V), and vBMD. | The histology of the spaceflight group was compared against the control and the authors found there was a 33% decrease in periosteal BFR, a 32% decrease in periosteal MS/BS, and a 40% decrease in periosteal MAR. There was also a 40% decrease in endocortical BFR, a 29% decrease in endocortical MS/BS, and a 33% decrease in endocortical MAR. Lastly, there was a 50% decrease in trabecular BFR and a 6% increase in SMI. This reduction in bone formation was accompanied by a 26% decrease in BV/TV, a 7% decrease in femur Ct.V, and a 12% decrease in vBMD.
Shahnazari et al., 2012 | In vivo. 6-month-old adult male C57BL/6 and DBA/2 mice underwent hindlimb unloading for 1, 2, and 4 weeks to simulate the effects of microgravity. Measurements of calcified nodules and histological parameters were taken from cultured bone marrow cells and murine femurs, respectively, to study the effects of bone remodeling on bone loss. These histological measurements consisted of indicators of bone remodeling, including BFR, MAR, MS, and SMI, and indicators of bone loss, including BMD, Ct.V, and BV/TV. | While there was no significant change to BFR in C57BL/6 mice, there was a ~33% decrease in DBA/2 mice at 2 weeks post-exposure. After 2 and 4 weeks, DBA/2 mice experienced significant decreases in MS/BS and MAR. SMI did not significantly change following unloading in either model. This reduction in bone formation was accompanied by a progressive decrease in BV/TV, with maximum decreases of 44% and 35% in C57BL/6 and DBA/2 mice, respectively, and significant decreases of ~25% and ~20% at 2 weeks in C57BL/6 and DBA/2 mice, respectively. There was no significant change to Ct.V following unloading.
Iwaniec et al., 2005 | In vivo. 70-day-old female C56BL/6 F1 and DBA/2 mice underwent 1 week of hindlimb unloading to simulate microgravity conditions. Histological measurements were taken from the distal femur to study the effects of bone remodeling on bone loss. These measurements included BFR, an indicator of bone remodeling, and bone volume, an indicator of bone loss. | Hindlimb unloading resulted in wild type mice experiencing a 43% decrease in BFR compared to control groups. The decrease in bone formation was accompanied by a 33% decrease in cancellous bone volume.
Hefferan et al., 2003 | In vivo. 6-month-old adult rats underwent 14 days of hindlimb unloading to simulate the microgravity conditions. Histological measurements were taken from the tibiae to study the effects of bone remodeling on bone loss. These measurements included BFR and MAR, indicators of bone remodeling, as well as BV/TV and cortical area, indicators of bone loss. | Following hindlimb unloading, there was a ~50% and 33% decrease in MAR in female and male rate, respectively, compared to control groups. There was an 80% decrease in BFR in both male and female rats. This reduction in bone formation was accompanied by an 11% and 18% decrease in BV/TV in female and male mice, respectively. There was no significant change to cortical area between unloaded and ground controls in either male or female rats
Zerath et al., 2002 | In vivo. 3- to 4-year-old male rhesus monkeys spent 14 days in spaceflight. Histological measurements of their iliac bone were taken upon landing to study the effects of bone remodeling on bone loss. These measurements consisted of indicators of bone remodeling, including BFR, MAR, and MS, and cancellous bone volume, an indicator of bone loss. | Following microgravity exposure, the monkeys experienced a 33% decrease in MAR, a 53% decrease in BFR, and a 32% decrease in MS/BS compared to pre-flight values. This reduction in bone formation was accompanied by a 35% decrease in BV/TV.
Iwasaki et al., 2002 | In vivo. 13-week-old adult male rats underwent 4 weeks of tail suspension to simulate microgravity conditions. Histological measurements were taken from the tibiae of the rats to study the effects of bone remodeling on bone loss. These measurements consisted of indicators of bone remodeling, including BFR and MAR, and indicators of bone loss, including BV/TV and BMD. | Following tail suspension, there was a 20% decrease in MAR and a 39% decrease in BFR in rat tibiae compared to non-suspended controls. This reduction in bone formation was accompanied by a 45% decrease in tibiae BMD and a 69% decrease in BV/TV.
Zerath et al., 2000 | In vivo. 9-week-old juvenile male rats were exposed to 17 days of spaceflight and histological measurements were taken from pelvic tissue upon landing to study the effects of bone remodeling on bone loss. These measurements included BFR and MAR, indicators of bone remodeling, and BV/TV, an indicator of bone loss. | Microgravity exposure resulted in a 52% decrease in BFR and a 34% decrease in MAR compared to the animal enclosure model (AEM) ground control. This reduction in bone formation was accompanied by a 12% decrease in BV/TV compared to the AEM ground control.
Matsumoto et al., 1998 | In vivo. 6-week-old juvenile male rats underwent tail suspension for 14 days to simulate microgravity conditions. Histological measurements of the femur and tibiae were taken to study the effects of bone remodeling on bone loss. These measurements included MAR, an indicator of bone remodeling, as well as BMD and BV/TV, indicators of bone loss | Tail suspension resulted in a 48% decrease in periosteal MAR in the femur compared to baseline levels. This reduction in bone formation was accompanied by a 67% decrease in tibial BV/TV compared to baseline levels. The average of BMD levels across multiple regions of the femur were also significantly reduced.
Wronski et al., 1987 | In vivo. 84-day-old adult male rats were exposed to 7 days of spaceflight and histological measurements were taken from their tibiae to study the effect of bone remodeling on bone loss. These measurements included periosteal BFR, an indicator of bone remodeling, and trabecular bone volume, an indicator of bone loss. | Microgravity resulted in a 34% decrease compared to the ground controls. The reduction in bone formation was accompanied by a 28% decrease in trabecular bone volume compared to ground controls.
Yang et al., 2020 | In vivo. Male 14-week-old transgenic mice were unloaded using tail suspension. The tibia of wildtype and transgenic mice were scanned at 28 days after un-loading. Bone remodeling markers such as MAR, BFR, and MS/BS were measured. BV/TV was used as a bone loss marker. | Following hindlimb unloading, there was a 23% decrease in MAR, a 33% decrease in BFR, and a 50% decrease in MS/BS under microgravity relative to control. This was accompanied by a 58% decrease in BV/TV.
Yotsumoto, Takeoka, and Yokoyama, 2010 | In vivo. Eight-week-old male mice were tail-suspended. MAR, and BFR as bone remodeling markers and BV/TV and BMD as bone loss markers were measured. | 75% decrease in MAR and 50% decrease in BFR under tail suspension was accompanied by a 50% decrease in BV/TV and a 25% decrease in BMD.
Ishijima et al., 2001 | In vivo. Female 12-week-old mice were tail-suspended. MAR, and BFR as bone remodeling markers and BV/TV as bone loss marker were measured. | 68% decrease in BFR and a 40% decrease in MAR in tail-suspended mice. This was accompanied by a 50% decrease in BV/TV.

Time scale:
Time Concordance
References | Experiment Description | Result
Hui et al., 2014 | In vivo. 16-week-old adult female mice were irradiated with a single dose of 16 Gy. Histological measurements of the distal femurs of the mice were taken to study the effects of bone remodeling on bone loss. These measurements included MAR, an indicator of bone remodeling (upstream KE), and BV/TV, an indicator of bone loss (downstream KE). | X-ray irradiation resulted in the mice experiencing a 15.7%/day decrease in MAR from day 12-29 post-irradiation compared to non-irradiated controls. Trabecular BV/TV decreased 0.5-fold at day 30.
Shahnazari et al., 2012 | In vivo. 6-month-old adult male C57BL/6 and DBA/2 mice underwent hindlimb unloading for 1, 2, and 4 weeks to simulate the effects of microgravity. Measurements of calcified nodules and histological parameters were taken from cultured bone marrow cells and murine femurs, respectively, to study the effects of bone remodeling on bone loss. The histological measurements consisted of indicators of bone remodeling, including BFR, MAR, and MS, and indicators of bone loss, including BMD and BV/TV. | DBA/2 mice only experienced a significant decrease in BFR at 2 weeks. BFR in C57BL/6 mice did not change significantly at any time point. MS/BS and MAR both showed significant decreases in DBA/2 mice at 2 and 4 weeks. Both BV/TV and BMD/TV decreased in a linear, time-dependent manner in C57BL/6 mice with significant decreases at 2 and 4 weeks. Reductions in the BV/TV of DBA/2 mice also followed a linear, time-dependent trend, with significant decreases at 2 and 4 weeks. DBA/2 mice only saw a significant decrease in BMD/TV at 2 weeks.
Lima et al., 2017 | In vivo, 4-month-old female BALB/cBYJ mice were administered 0,0.17,0.5, and 1 Gy of X-ray radiation. Histomorphometry analysis and fluorochrome labeling was used to measure BFR. BV/TV was analyzed using micro-computed tomography (micro-CT). | 1 Gy of radiation significantly decreased bone formation rate 3 days post-irradiation. At 21 days post-irradiation, a significant decrease in cancellous bone volume fraction occurred, along with a 21% decrease in trabecular bone volume.

Feedback loops:
Not Identified

Taxonomic applicability:
Evidence for this relationship has been demonstrated in vivo for monkeys, mice, and rats, with considerable evidence from mice and rats. The relationship has been demonstrated in vivo for both males and females, with considerable evidence for both. There is in vivo evidence in adolescent and adult animals, with considerable evidence for both. However, less evidence supports a decrease in bone formation in mature animal models or humans.

References:
Bikle, D. D. and B. P. Halloran. (1999), "The response of bone to unloading", Journal of Bone and Mineral Metabolism, Vol. 17/4, Nature, https://doi.org/10.1007/s007740050090.
Chandra, A. et al. (2017), "Suppression of Sclerostin Alleviates Radiation-Induced Bone Loss by Protecting Bone-Forming Cells and Their Progenitors Through Distinct Mechanisms", Journal of Bone and Mineral Research, Vol. 32/2, Wiley, https://doi.org/10.1002/jbmr.2996.
Chandra, A. et al. (2014), "PTH1-34 Alleviates Radiotherapy-induced Local Bone Loss by Improving Osteoblast and Osteocyte Survival", Bone, Vol. 67/1, Elsevier, Amsterdam, https://doi.org/10.1016/j.bone.2014.06.030.PTH1-34.
Donaubauer, A. J. et al. (2020), "The influence of radiation on bone and bone cells—differential effects on osteoclasts and osteoblasts", International Journal of Molecular Sciences, Vol. 21/17, MDPI, Basel, https://doi.org/10.3390/ijms21176377.
Frost H. M. (1966), “Bone dynamics in metabolic bone disease” The Journal of bone and joint surgery. American volume, 48(6), 1192–1203.
Hefferan, T. E. et al. (2003), "Effect of gender on bone turnover in adult rats during simulated weightlessness", Journal of Applied Physiology, Vol. 95/5, American Physiological Society, https://doi.org/10.1152/japplphysiol.00455.2002.
Hu, Z. et al. (2020), "Targeted silencing of miRNA-132-3p expression rescues disuse osteopenia by promoting mesenchymal stem cell osteogenic differentiation and osteogenesis in mice", Stem Cell Research and Therapy, Vol. 11/1, Nature, https://doi.org/10.1186/s13287-020-1581-6.
Hui, S. K. et al. (2014), "The Influence of Therapeutic Radiation on the Patterns of Bone Remodeling in Ovary-Intact and Ovariectomized Mice", Calcified Tissue International, Vol. 23/1, Nature, https://doi.org/10.1007/s00223-012-9688-0
Ishijima, M. et al. (2001), “Enhancement of Osteoclastic Bone Resorption and Suppression of Osteoblastic Bone Formation in Response to Reduced Mechanical Stress Do Not Occur in the Absence of Osteopontin”, The Journal of Experimental Medicine, Vol. 193/3, https://doi.org/10.1084/jem.193.3.399.
Iwaniec, U. T. et al. (2005), "Effects of disrupted β1-integrin function on the skeletal response to short-term hindlimb unloading in mice", Journal of Applied Physiology, Vol. 98/2, American Physiological Society, https://doi.org/10.1152/japplphysiol.00689.2004.
Iwasaki, Y. et al. (2002), "Maintenance of trabecular structure and bone volume by vitamin K 2 in mature rats with long-term tail suspension", Journal of Bone and Mineral Metabolism, Vol. 20/4, Nature, https://doi.org/10.1007/s007740200031.
-
Karim, L. and S. Judex. (2014), “Low level irradiation in mice can lead to enhanced trabecular bone morphology”, Journal of bone and mineral metabolism, Vol. 32/5, 476–483. https://doi.org/10.1007/s00774-013-0518-x
-
Lima, F. et al. (2017). Exposure to Low-Dose X-Ray Radiation Alters Bone Progenitor Cells and Bone Microarchitecture. Radiation Research, 188(4.1), 433–442. http://www.jstor.org/stable/26428489
Lloyd, S. A. et al. (2015), "Osteoprotegerin is an effective countermeasure for spaceflight-induced bone loss in mice", Bone, Vol. 81, Elsevier, https://doi.org/10.1016/j.bone.2015.08.021.
Matsumoto, T. et al. (1998), "Effect of mechanical unloading and reloading on periosteal bone formation and gene expression in tail-suspended rapidly growing rats", Bone, Vol. 22/5, Elsevier, https://doi.org/10.1016/S8756-3282(98)00018-0.
Morey-Holton, E. and S. B. Arnaud. (1991), "NASA Technical Memorandum 103890".
Pacheco, R. and H. Stock. (2013), "Effects of Radiation on Bone", Current Osteoporosis Reports, Vol. 11/4, Nature, https://doi.org/10.1007/s11914-013-0174-z
Shahnazari, M. et al. (2012), "Simulated spaceflight produces a rapid and sustained loss of osteoprogenitors and an acute but transitory rise of osteoclast precursors in two genetic strains of mice", American Journal of Physiology - Endocrinology and Metabolism, Vol. 303/11, American Physiological Society, https://doi.org/10.1152/ajpendo.00330.2012.
Slyfield, C. R., et al. (2012), “Three-dimensional dynamic bone histomorphometry”, Journal of bone and mineral research, Vol. 27/2, Wiley, https://doi.org/10.1002/jbmr.553.
Smith, J. K. (2020), "Osteoclasts and microgravity", Life, Vol. 10/9, MDPI, Basel, https://doi.org/10.3390/life10090207.
Stavnichuk, M., et al. (2020), “A systematic review and meta-analysis of bone loss in space travelers”, NPJ microgravity, Vol. 6, Nature, https://doi.org/10.1038/s41526-020-0103-2
Tian, Y. et al. (2017), "The Impact of Oxidative Stress on the Bone System in Response to the Space Special Environment", The International Journal of Molecular Sciences, Vol. 18/10, MDPI, Basel, https://doi.org/10.3390/ijms18102132.
Wang, Y. et al. (2020), "Targeted Overexpression of the Long Noncoding RNA ODSM can Regulate Osteoblast Function In Vitro and In Vivo", Cell Death and Disease, Vol. 11, Springer Nature, Berlin, https://doi.org/10.1038/s41419-020-2325-3.
Willey, J. S. et al. (2011), "Ionizing Radiation and Bone Loss: Space Exploration and Clinical Therapy Applications", Clinical Reviews in Bone and Mineral Metabolism, Vol. 9, Nature, https://doi.org/10.1007/s12018-011-9092-8.
Willey, J. S. et al. (2010), "Risedronate prevents early radiation-induced osteoporosis in mice at multiple skeletal locations", Bone, Vol. 46/1, Elsevier, https://doi.org/10.1016/j.bone.2009.09.002.
Wright, L. E. et al. (2015), "Single-Limb Irradiation Induces Local and Systemic Bone Loss in a Murine Model", Journal of Bone and Mineral Research, Vol. 30/7, Wiley, https://doi.org/10.1002/jbmr.2458
Wronski, T. J. et al. (1987), "Histomorphometric analysis of rat skeleton following spaceflight", American Journal of Physiology - Regulatory Integrative and Comparative Physiology, Vol. 252/2, American Physiological Society, https://doi.org/10.1152/ajpregu.1987.252.2.r252.
Yang, J. et al. (2020), "Blocking Glucocorticoid Signaling in Osteoblasts and Osteocytes Prevents Mechanical Unloading-Induced Cortical Bone Loss", Bone, Elsevier, Amsterdam, https://doi.org/10.1016/j.bone.2019.115108.
Yotsumoto, N., M. Takeoka and M. Yokoyama. (2010), "Tail-suspended mice lacking calponin H1 experience decreased bone loss.", The Tohoku journal of experimental medicine, Vol. 221/3, Tohoku University Medical Press, Tohoku, https://doi.org/10.1620/tjem.221.221.
Zérath, E. et al. (2002), "Spaceflight affects bone formation in rhesus monkeys: A histological and cell culture study", Journal of Applied Physiology, Vol. 93/3, American Physiological Society, https://doi.org/10.1152/japplphysiol.00610.2001.
Zerath, E. et al. (2000), "Spaceflight inhibits bone formation independent of corticosteroid status in growing rats", Journal of Bone and Mineral Research, Vol. 15/7, Wiley, https://doi.org/10.1359/jbmr.2000.15.7.1310.
Zhang, P. et al. (2008), “A brief review of bone adaptation to unloading.” Genomics, proteomics and bioinformatics, Vol. 6/1, Elsevier, Amsterdam, https://doi.org/10.1016/S1672-0229(08)60016-9